SPN1 (SGD:S000006337)
GO-CAM causal activity model. Organism: Saccharomyces cerevisiae S288C.

Annotated activities:
- SPN1 has RNA polymerase II complex binding; input RPO21 [physical interaction: PMID 18086892]
- SPN1 has RNA polymerase II complex binding; input RPB2 [physical interaction: PMID 12556496]
- SPN1 has RNA polymerase II-specific DNA-binding transcription factor binding; input SPT5 [physical interaction: PMID 12556496]
- SPN1 acts in poly(A)+ mRNA export from nucleus [mutant phenotype: PMID 19034519]
- SPN1 acts in regulation of transcription elongation by RNA polymerase II [genetic interaction: PMID 18086892]
- SPN1 acts in regulation of transcription by RNA polymerase II [physical interaction: PMID 12556496]
Other statements:
- SPN1 (located in nucleus) [curator inference: PMID 12556496]